# Cytochrome bc1 complex
KEGG module M00152
Type: Pathway module

Required orthologs, block by block
1) complex of ubiquinol-cytochrome c reductase iron-sulfur subunit (UQCRFS1, RIP1, K00411) + ubiquinol-cytochrome c reductase cytochrome b subunit (CYTB, petB, K00412) + ubiquinol-cytochrome c reductase cytochrome c1 subunit (CYC1, CYT1, K00413) + ubiquinol-cytochrome c reductase core subunit 1 (QCR1, UQCRC1, K00414) + ubiquinol-cytochrome c reductase core subunit 2 (QCR2, UQCRC2, K00415) + ubiquinol-cytochrome c reductase subunit 6 (QCR6, UQCRH, K00416) + ubiquinol-cytochrome c reductase subunit 7 (QCR7, UQCRB, K00417) + ubiquinol-cytochrome c reductase subunit 8 (QCR8, UQCRQ, K00418) + ubiquinol-cytochrome c reductase subunit 9 (QCR9, UCRC, K00419) + ubiquinol-cytochrome c reductase subunit 10 (QCR10, UQCR, K00420) Genes: human UQCRFS1, MT-CYB, CYC1, UQCRC1, UQCRC2, UQCRHL, UQCRH, UQCRB, UQCRQ, UQCR10, UQCR11; budding yeast RIP1, COB, BI2, BI3, BI4, CYT1, COR1, QCR2, QCR6, QCR7, QCR8, QCR9, QCR10; Arabidopsis AT5G13430, AT5G13440, AT2G07727, cob, AT3G27240, AT5G40810, AT1G15120, AT2G01090, AT4G32470, AT5G25450, AT3G52730.

Logical definition
K00411+K00412+K00413+K00414+K00415+K00416+K00417+K00418+K00419+K00420

Pathways
- Oxidative phosphorylation (map00190)
- Metabolic pathways (map01100)
